# zinc finger protein 808
KEGG ortholog K27999
Symbol: ZNF808

Diseases
* Pancreatic agenesis (H00861)

Functional classification
* KEGG Orthology (KO) > Brite Hierarchies > Protein families: genetic information processing > Transcription factors
* KEGG Orthology (KO) > Brite Hierarchies > Protein families: genetic information processing > Chromosome and associated proteins
* Transcription factors > Eukaryotic type > Zinc finger > Cys2His2 others
* Chromosome and associated proteins > Eukaryotic type > Histone modification proteins > Other histone modification proteins

Genes in model organisms
* Homo sapiens (human): ZNF808

References
* De Franco E et al. Primate-specific ZNF808 is essential for pancreatic development in humans. Nat Genet 55:2075-2081 (2023) doi:10.1038/s41588-023-01565-x
